Curated chemical-gene interactions, Comparative Toxicogenomics Database
Organism: Papilio xuthus

Effects on cell and tissue processes:
- [the compound results in increased positive regulation of neuronal signal transduction] which results in increased chemosensory behavior, in Chemoreceptor Cells (PMID 23325231)
- the compound results in increased positive regulation of neuronal signal transduction, in Chemoreceptor Cells (PMID 23325231)
- [the compound results in increased positive regulation of neuronal signal transduction] which results in increased positive regulation of oviposition, in Chemoreceptor Cells (PMID 23325231)

Compound: narirutin (MeSH C500601)
